Organism: Saccharomyces cerevisiae S288C
EC: 2.7.4.8
Copies in the complex: 2

## Reactions catalysed
Guanosine monophosphate + Adenosine triphosphate => Adenosine diphosphate + Guanosine diphosphate
Adenosine triphosphate + Guanosine monophosphate <=> Adenosine diphosphate + Guanosine diphosphate
Adenosine triphosphate + 2'-Deoxyguanosine 5'-monophosphate <=> Adenosine diphosphate + dGDP

## Function
Essential for recycling GMP and indirectly, cGMP.

Enzyme or complex: guanylate kinase (Guanylate kinase, GUK1, UniProt P15454)